COL14A1
Organism: Homo sapiens
Identifier: Q05707
Protein name: Collagen alpha-1(XIV) chain

Regulation collected from pathway and interaction resources:
Binding partners, no direction known: DCN [HPRD, SPIKE; PMID 9252349, 16189514]

Intercellular roles and location: ecm, extracellular, intracellular, secreted, transmembrane